tablysin-15, Tabanus yao
Mus musculus, Comparative Toxicogenomics Database, MeSH C561917

Interactions in context:
- tablysin-15, Tabanus yao inhibits the reaction [TNFSF11 protein results in increased expression of ACP5 mRNA] (PMID 32534990)
- tablysin-15, Tabanus yao inhibits the reaction [TNFSF11 protein results in increased phosphorylation of AKT1 protein] (PMID 32534990)
- tablysin-15, Tabanus yao inhibits the reaction [TNFSF11 protein results in increased expression of CFL1 protein] (PMID 32534990)
- tablysin-15, Tabanus yao inhibits the reaction [TNFSF11 protein results in increased expression of CTSK mRNA] (PMID 32534990)
- tablysin-15, Tabanus yao inhibits the reaction [TNFSF11 protein results in increased expression of DCSTAMP protein] (PMID 32534990)
- tablysin-15, Tabanus yao binds to [ITGA5 protein binds to ITGB3 protein] (PMID 32534990)
- tablysin-15, Tabanus yao inhibits the reaction [TNFSF11 protein results in increased expression of ITGA5 mRNA] (PMID 32534990)
- tablysin-15, Tabanus yao inhibits the reaction [TNFSF11 protein results in increased expression of ITGB3 mRNA] (PMID 32534990)
- tablysin-15, Tabanus yao inhibits the reaction [TNFSF11 protein results in increased phosphorylation of MAPK1 protein] (PMID 32534990)
- tablysin-15, Tabanus yao inhibits the reaction [TNFSF11 protein results in increased phosphorylation of MAPK3 protein] (PMID 32534990)
- tablysin-15, Tabanus yao inhibits the reaction [TNFSF11 protein results in increased phosphorylation of MAPK8 protein] (PMID 32534990)
- tablysin-15, Tabanus yao inhibits the reaction [TNFSF11 protein results in increased expression of MMP9 mRNA] (PMID 32534990)
- tablysin-15, Tabanus yao inhibits the reaction [TNFSF11 protein results in increased expression of NFATC1 protein] (PMID 32534990)
- tablysin-15, Tabanus yao inhibits the reaction [TNFSF11 protein results in increased expression of PTK2 protein] (PMID 32534990)
- tablysin-15, Tabanus yao inhibits the reaction [TNFSF11 protein results in increased expression of RELA protein] (PMID 32534990)
- tablysin-15, Tabanus yao inhibits the reaction [TNFSF11 protein results in increased expression of SRC mRNA] (PMID 32534990)
- tablysin-15, Tabanus yao inhibits the reaction [TNFSF11 protein results in increased expression of SRC protein] (PMID 32534990)

Effects on cell and tissue processes:
- tablysin-15, Tabanus yao inhibits the reaction [TNFSF11 protein results in increased bone resorption], in RAW 264.7 Cells (PMID 32534990)
- tablysin-15, Tabanus yao inhibits the reaction [[TNFSF11 protein results in increased osteoclast differentiation] which results in increased bone resorption], in RAW 264.7 Cells (PMID 32534990)
- tablysin-15, Tabanus yao inhibits the reaction [Lipopolysaccharides results in increased osteoclast differentiation], in Femur (PMID 32534990)
- tablysin-15, Tabanus yao inhibits the reaction [[TNFSF11 protein co-treated with CSF1R protein] results in increased osteoclast differentiation], in Bone Marrow, Macrophages, Cells, Cultured (PMID 32534990)
- tablysin-15, Tabanus yao inhibits the reaction [TNFSF11 protein results in increased osteoclast differentiation], in RAW 264.7 Cells (PMID 32534990)
